MNXR112752: quinate:quinone 3-oxidoreductase

Reaction: Quinone + L-quinate = a quinol + 3-dehydroquinate
Not balanced or not checked.
EC numbers: 1.1.5.8 (quinate/shikimate dehydrogenase (quinone))

The same reaction in each source database:
- KEGG R09322 (quinate:quinone 3-oxidoreductase): Quinate + Quinone <=> 3-Dehydroquinate + Hydroquinone
